USF1 (upstream transcription factor 1)
Signalling relations curated in SPIKE. Organism: Homo sapiens.

- Upstream: MAPK14 activates (+) USF1 by phosphorylation [Corre 2009, PMID 19389701]
- Interacts with: USF2 (Y2H) [PMID 17145710, 17353931]; FOSL1 [PMID 9160889]